Organism: Homo sapiens
Source: iPTMnet

Substrates (phosphorylation sites) (2):
- CDK1 (cyclin dependent kinase 1): Y4 (UniProt); PMID 20395957
- ILF3 (interleukin enhancer binding factor 3): T188 (UniProt); T315 (UniProt); PMID 21123651

Enzyme: PKR (eukaryotic translation initiation factor 2 alpha kinase 2)
